Nguyen2013 - Dynamic model of HIF regulation in hypoxia (BioModels MODEL1912100004)

Organism: Homo sapiens
Publication: PMID 23390316

Its a mathematcial model explaining regulation of HIF via FIH and oxygen. Model is further validated by Experimental data and various hypothesis has been tested on the same.
Publication: A dynamic model of the hypoxia-inducible factor 1α (HIF-1α) network. | Nguyen LK, Cavadas MA, Scholz CC, Fitzpatrick SF, Bruning U, Cummins EP, Tambuwala MM, Manresa MC, Kholodenko BN, Taylor CT, Cheong A | Journal of cell science , 3/ 2013 , Volume 126 , Issue Pt 6 , pages: 1454-1463 , PubMed ID: 23390316 | Systems Biology Ireland, University College Dublin, Dublin 4, Ireland. | Activation of the hypoxia-inducible factor (HIF) pathway is a critical step in the transcriptional response to hypoxia. Although many of the key proteins involved have been characterised, the dynamics of their interactions in generating this response remain unclear. In the present study, we have generated a comprehensive mathematical model of the HIF-1α pathway based on core validated components and dynamic experimental data, and confirm the previously described connections within the predicted network topology. Our model confirms previous work demonstrating that the steps leading to optimal HIF-1α transcriptional activity require sequential inhibition of both prolyl- and asparaginyl-hydroxylases. We predict from our model (and confirm experimentally) that there is residual activity of the asparaginyl-hydroxylase FIH (factor inhibiting HIF) at low oxygen tension. Furthermore, silencing FIH under conditions where prolyl-hydroxylases are inhibited results in increased HIF-1α transcriptional activity, but paradoxically decreases HIF-1α stability. Using a core module of the HIF network and mathematical proof supported by experimental data, we propose that asparaginyl hydroxylation confers a degree of resistance upon HIF-1α to proteosomal degradation. Thus, through in vitro experimental data and in silico predictions, we provide a comprehensive model of the dynamic regulation of HIF-1α transcriptional activity by hydroxylases and use its predictive and adaptive properties to explain counter-intuitive biological observations.

Compartments: Cytosol (size 1); Nucleus (size 1)

Species
- HIFalpha: in Cytosol; initial 5
- HIFalpha-pOH: symbol HIFalpha_pOH; in Cytosol; initial 0
- VHL: in Cytosol; initial 50
- FIH: in Cytosol; initial 110
- HIFalpha-aOH: symbol HIFalpha_aOH; in Cytosol; initial 0
- PHD: in Cytosol; initial 100
- HIFalpha-aOHpOH: symbol HIFalpha_aOHpOH; in Cytosol; initial 0
- O2: in Cytosol; initial 100
- HIFalpha_n: in Nucleus; initial 0
- PHD_n: in Nucleus; initial 0
- HIFalpha_n-pOH: symbol HIFalpha_n_pOH; in Nucleus; initial 0
- VHL_n: in Nucleus; initial 50
- HIFalpha_n-aOH: symbol HIFalpha_n_aOH; in Nucleus; initial 0
- HIFalpha_n-aOHpOH: symbol HIFalpha_n_aOHpOH; in Nucleus; initial 0
- HIFB: in Nucleus; initial 170
- HIFd: in Nucleus; initial 0
- HIFd_HRE: in Nucleus; initial 0
- HRE: in Nucleus; initial 50
- mRNA: in Cytosol; initial 0
- Protein: in Cytosol; initial 0
- Luciferase: in Cytosol; initial 0
- FIH_n: in Nucleus; initial 40

Reactions
1. R1-HIF1alpha synthesis: (nothing) => HIFalpha
   rate = Cytosol * Constant_flux__irreversible(v)
   with v = 0.005
2. R2-HIFalpha cons degradation: HIFalpha => (nothing)
   rate = Cytosol * k1 * HIFalpha
   with k1 = 0.0002
3. R10-HIFalpha_n_nuclear_export: HIFalpha_n => HIFalpha
   rate = k1 * HIFalpha_n
   with k1 = 0.001
4. R25-PHD degradation: PHD => (nothing)
   rate = Cytosol * k1 * PHD
   with k1 = 1e-05
5. R13-HIFalpha-aOH_nuclear_import: HIFalpha-aOH => HIFalpha_n-aOH
   rate = k1 * HIFalpha_aOH
   with k1 = 0.0002
6. R14-HIFalpha-aOH_n_nuclear_export: HIFalpha_n-aOH => HIFalpha-aOH
   rate = k1 * HIFalpha_n_aOH
   with k1 = 0.0001
7. R15-HIFalpha_n_hydroxylation_PHD_n: HIFalpha_n => HIFalpha_n-pOH
   modifiers: PHD_n (raises the rate), O2 (raises the rate)
   rate = function_for_Catalysis(k, PHD_n, O2, Km, HIFalpha_n, Km1)
   with k = 0.045, Km = 250, Km1 = 100
8. R16-HIFalpha_n-pOH degradation: HIFalpha_n-pOH => (nothing)
   modifier: VHL_n (raises the rate)
   rate = Nucleus * function_fro_SMM(kcat, VHL_n, HIFalpha_n_pOH, Km)
   with kcat = 0.1, Km = 150
9. R17-HIFalpha_n_hydroxylation_FIH_n: HIFalpha_n => HIFalpha_n-aOH
   modifiers: FIH_n (raises the rate), O2 (raises the rate)
   rate = function_for_Catalysis(k, FIH_n, O2, Km, HIFalpha_n, Km1)
   with k = 0.4, Km = 90, Km1 = 20
10. R3-HIFalpha_hydroxylation_PHD: HIFalpha => HIFalpha-pOH
   modifiers: PHD (raises the rate), O2 (raises the rate)
   rate = Cytosol * function_for_Catalysis(k, PHD, O2, Km, HIFalpha, Km1)
   with k = 0.045, Km = 250, Km1 = 100
11. R4-HIFalpha-pOH degradation: HIFalpha-pOH => (nothing)
   modifier: VHL (raises the rate)
   rate = Cytosol * function_fro_SMM(kcat, VHL, HIFalpha_pOH, Km)
   with kcat = 0.1, Km = 150
12. R5-HIFalpha_hydroxylation_FIH: HIFalpha => HIFalpha-aOH
   modifiers: FIH (raises the rate), O2 (raises the rate)
   rate = Cytosol * function_for_Catalysis(k, FIH, O2, Km, HIFalpha, Km1)
   with k = 0.4, Km = 90, Km1 = 20
13. R6-HIFalpha-aOH_dehydroxylation: HIFalpha-aOH => HIFalpha
   rate = Cytosol * k1 * HIFalpha_aOH
   with k1 = 0.001
14. R7-HIFalpha-aOH_hydroxylation_PHD: HIFalpha-aOH => HIFalpha-aOHpOH
   modifiers: PHD (raises the rate), O2 (raises the rate)
   rate = Cytosol * function_for_Catalysis(k, PHD, O2, Km, HIFalpha_aOH, Km1)
   with k = 0.003, Km = 250, Km1 = 100
15. R8-HIFalpha-aOHpOH degradation: HIFalpha-aOHpOH => (nothing)
   modifier: VHL (raises the rate)
   rate = Cytosol * function_fro_SMM(kcat, VHL, HIFalpha_aOHpOH, Km)
   with kcat = 0.01, Km = 150
16. R9-HIF1alpha_nuclear_import: HIFalpha => HIFalpha_n
   rate = k1 * HIFalpha
   with k1 = 0.001
17. R18-HIFalpha_n-aOH degradation: HIFalpha_n-aOH => HIFalpha_n
   rate = Nucleus * k1 * HIFalpha_n_aOH
   with k1 = 0.001
18. R19-HIFalpha_n-aOH_hydroxylation_PHD_n: HIFalpha_n-aOH => HIFalpha_n-aOHpOH
   modifiers: PHD_n (raises the rate), O2 (raises the rate)
   rate = function_for_Catalysis(k, PHD_n, O2, Km, HIFalpha_n_aOH, Km1)
   with k = 0.003, Km = 250, Km1 = 100
19. R20-HIFalpha_n-aOHpOH degradation: HIFalpha_n-aOHpOH => (nothing)
   modifier: VHL (raises the rate)
   rate = function_fro_SMM(kcat, VHL, HIFalpha_n_aOHpOH, Km)
   with kcat = 0.01, Km = 150
20. R21-HIF1alphan_HIF1B binding: HIFalpha_n + HIFB <=> HIFd
   rate = Nucleus * (k1 * HIFalpha_n * HIFB - k2 * HIFd)
   with k1 = 0.0005, k2 = 0.01
21. R22-HIFd-HRE_binding: HIFd + HRE <=> HIFd_HRE
   rate = Nucleus * (k1 * HIFd * HRE - k2 * HIFd_HRE)
   with k1 = 0.001, k2 = 0.01
22. R23-mRNA transcription: HIFd_HRE => mRNA
   rate = k1 * HIFd_HRE
   with k1 = 0.0016
23. R24-PHD synthesis: HIFd_HRE => PHD
   rate = k1 * HIFd_HRE
   with k1 = 0.002
24. R26-mRNA degradation: mRNA => (nothing)
   rate = Cytosol * k1 * mRNA
   with k1 = 0.00038
25. R27-mRNA_translation: mRNA => Protein
   rate = Cytosol * k1 * mRNA
   with k1 = 0.009
26. R28-Protein degradation: Protein => (nothing)
   rate = Cytosol * k1 * Protein
   with k1 = 0.0001
27. R29-Protein Luciferase activity: Protein => Luciferase
   rate = Cytosol * k1 * Protein
   with k1 = 0.02
28. R11-PHD nuclear import: PHD => PHD_n
   rate = k1 * PHD
   with k1 = 0.0001
29. R12-PHD_n nuclear export: PHD_n => PHD
   rate = k1 * PHD_n
   with k1 = 0.0001

Functions
- Constant_flux__irreversible(v) = v
- function_fro_SMM(kcat, enz, S, Km) = kcat * enz * S / (Km + S)
- function_for_Catalysis(k, Enzyme, O2, Km, S, Km1) = k * Enzyme * O2 / (Km + O2) * S / (Km1 + S)

Parameters
HIF_tot = 0; x = 0

Events
- hypoxia: when time > 0, set O2 = O2 * (1 - x / 21)